The HlyC/CorC (HCC) Family (TC 9.A.40)

Transporter Classification Database family. Class 9: Incompletely Characterized Transport Systems; subclass 9.A: Recognized transporters of unknown biochemical mechanism.

The putative hemolysin C of Brachyspira hyodysenteriae (268 aas; ter Huurne et al., 1994) and the Co2+-resistance protein, CorC of Salmonella typhimurium (273 aas; with one putative TMS (residues 163-181)) are homologous throughout most of their lengths to each other and to the C-terminal portions of 5 close paralogues in Bacillus subtilis, all of which are about 440 aas long and have an N-terminal 4 TMS domain. One representative B. subtilis paralogue is YrkA (434 aas; spP54428). The CorC protein is believed to function as an auxiliary protein to the CorA Co2+/Mg2+ channel of S. typhimurium (Gibson et al., 1991). CorA is a member of the Metal Ion Transporter (MIT) family of α-type channels (TC #1.A.35). The HCC family corresponds to SwissProt family UPF0053. MstE (1.A.26.1.2), CLC (2.A.49.6.1) and HlyC/CorC (HCC; 9.A.40.1.2) may all share a hydrophilic domain, and not all members of 9.A.40 (see 9.A.40.1.1 and 1.2) have a transmembrane region and therefore are probably not transporters (see below).

Mouse ACDP2 was cloned from mouse distal convoluted tubule cells of the kidney, expressed in Xenopus laevis oocytes, and studied with two-electrode voltage-clamp techniques. When expressed in oocytes, ACDP2 mediates saturable Mg2+ uptake with a Michaelis constant of 0.56 mM. Transport of Mg2+ by ACDP2 is rheogenic, is voltage-dependent, and is not coupled to Na or Cl- ions. ACDP2 transports a range of divalent cations: Mg2+ , Co2+, Mn2+, Sr2+, Ba2+, Cu2+, and Fe2+; exhibiting wide substrate selectivity. The cations Ca2+, Cd2+, Zn2+, and Ni2+ did not induce currents, and only Zn2+ effectively inhibited transport. The ACDP2 transcript is abundantly present in kidney, brain, and heart with lower amounts in liver, small intestine, and colon. Moreover, ACDP2 mRNA is upregulated with magnesium deficiency, particularly in the distal convoluted tubule cells, kidney, heart, and brain. Thus ACDP2 may provide a regulated transporter for Mg2+ and other divalent cations in epithelial cells (Goytain et al., 2005).

Mutations in the cyclin M2 (CNNM2; TC#9.A.40.3.1) gene were identified to be causative for severe hypomagnesemia. In kidney, CNNM2 is a basolaterally expressed protein with predominant expression in the distal convoluted tubule. Transcellular magnesium (Mg2+) reabsorption in the distal convoluted tubule represents the final step before Mg2+ is excreted into the urine, thus fine-tuning its final excretion via a tightly regulated mechanism. Membrane topology studies showed that CNNM2 has an extracellular N terminus and an intracellular C terminus (de Baaij et al., 2012). The loss-of-function mutation found in patients disturbs ATP binding by the intracellular cystathionine β-synthase domains. In the endoplasmic reticulum, the signal peptidase complex cleaves off a large N-terminal signal peptide of about 64 amino acids. Mutagenesis screening showed that CNNM2 is glycosylated at residue Asn-112, stabilizing CNNM2 on the plasma membrane. Interestingly, CNNM2a forms heterodimers with the smaller isoform CNNM2b. Most of the available evidence suggetests that CNNM2 plays a role in magnesium transport.

The bacterial proteins, YrkA (9.A.40.2.1) and YhdP (9.A.40.2.2) have three recognized domains: the 4-TMS DUF21 domain (residues 1-170), a nucleotide binding CBS domain (residues 225-335) and a CorC/HlyC domain (residues 360-430). The mammalian homologues have at least the first two of these domains which are preceded by an N-terminal TMS and an unidentified hydrophilic domain. The bacterial HlyC and CorC proteins (9.A.40.1.1 and 9.A.40.1.2) lack the 4 TMS DUF21 domain, but have the CBS and CorC/HlyC domains. Functions of the spirochete HlyC and the Salmonella CorC as transporters are in doubt. Only the proteins with the DUF21 domain are likely to be transporters. All of the evidence is consistent with the conclusion that these homologues form divalent-cation-specific porters or channels.

There is controversy as to (1) whether the CNNM (cyclin) proteins are transporters or regulators, and (2) if they are transporters, whether they are channels or carriers. The CBS domains bind ATP (Hirata et al. 2014). In humans, the CNNM family is encoded by four genes: CNNM1-4. CNNM1 isthought to act as a cytosolic copper chaperone, whereas CNNM2 and CNNM4 have been associated with magnesium handling. Interestingly, mutations in the CNNM2 gene cause familial dominant hypomagnesaemia (MIM:607803), a rare human disorder characterized by renal and intestinal magnesium (Mg2+) wasting, which may lead to symptoms of Mg2+ depletion such as tetany, seizures and cardiac arrhythmias (Gómez-García et al. 2012). In marine fish, there are 6 CNNM paralogues each with a different location and function, probably catayzing Mg2+ efflux (Islam et al. 2014). Three conserved dileucine motifs in CNNM4 are necessary for both basolateral sorting and interaction with the μ1As (AP1A) and μ1B (AP1B) proteins (Hirata et al. 2014). Ishii et al. 2016 also concluded that CNNM proteins are efflux permeases.

PRL phosphatases and CNNM proteins form complexes, regulated by the formation of phosphocysteine. Gulerez et al. 2016 showed that cysteine in the PRL phosphatase catalytic site is endogenously phosphorylated as part of the catalytic cycle and that phosphocysteine levels change in response to Mg2+ levels. Phosphorylation blocks PRL binding to the CNNM Mg2+ transporters, and mutations that block the PRL-CNNM interaction prevent regulation of Mg2+ efflux in cultured cells. The crystal structure of the complex of PRL2 and the CBS-pair domain of the Mg2+ transporter CNNM3 revealed the molecular basis for the interaction (Gulerez et al. 2016). The structural basis underlying the interaction between PRL phosphatases and CNNM transporters has been further studied (Giménez-Mascarell et al. 2017). Renal function of CNNM2 is necessary for maintenance of blood pressure (Funato et al. 2017), and Funato et al. 2018. have concluded that CNNM porters are Na+:Mg2+ antiporters. However Arjona and de Baaij 2018 suggested that they function as regulators of Mg2+ transport, although Funato et al. 2018 rebutted this suggestion. Chen et al. 2018 concluded that the CBS domains in CNNM proteins mediate dimerization and are important for Mg2+ transport activity. Most of the evnidence therefore suggests that CNNM proteins are Mg2+ exporters.